Reaction: H(+) [side 1] + ADP [side 1] + Thiomethyl-sulphoxide-acetaminophen-sulphate [side 2] + phosphate [side 1] = ATP [side 1] + Thiomethyl-sulphoxide-acetaminophen-sulphate [side 1] + H2O [side 1]
Mass and charge balanced. Transport between compartments.
Compounds:
- H(+) (MNXM1; mnx:PROTON), H, charge 1, SMILES [H+]
- ADP (MNXM40333; chebi:456216), C10H12N5O10P2, charge -3, SMILES NC1=NC=NC2=C1N=CN2[C@@H]1O[C@H](COP(=O)([O-])OP(=O)([O-])[O-])[C@@H](O)[C@H]1O
- Thiomethyl-sulphoxide-acetaminophen-sulphate (MNXM744956; biggM:tsacmsul), C9H11NO6S2, charge 0, SMILES CC(=O)NC1=CC(S(C)=O)=C(OS(=O)(=O)O)C=C1
- phosphate (MNXM9; chebi:43474), HO4P, charge -2, SMILES [H]OP(=O)([O-])[O-]
- ATP (MNXM3; chebi:30616), C10H12N5O13P3, charge -4, SMILES NC1=NC=NC2=C1N=CN2[C@@H]1O[C@H](COP(=O)([O-])OP(=O)([O-])OP(=O)([O-])[O-])[C@@H](O)[C@H]1O
- H2O (WATER; mnx:WATER), H2O, charge 0, SMILES [H]O[H]

The same reaction in each source database:
- BiGG: ADP C10H12N5O10P2 [cytosol] + H+ [cytosol] + Phosphate [cytosol] + Thiomethyl-sulphoxide-acetaminophen-sulphate [extracellular] = ATP C10H12N5O13P3 [cytosol] + H2O H2O [cytosol] + Thiomethyl-sulphoxide-acetaminophen-sulphate [cytosol]
- VMH: Water [cytosol] + ATP [cytosol] + thiomethyl-sulphoxide-acetaminophen-sulphate [cytosol] => h [cytosol] + ADP [cytosol] + hydrogenphosphate [cytosol] + thiomethyl-sulphoxide-acetaminophen-sulphate [extracellular]

Names: Efflux of thiomethyl-sulphoxide-acetaminophen-sulphate into hepatic vein

Source identifiers: BiGG TSACMSULtev, VMH TSACMSULtev
MetaNetX MNXR163115
